Pathway figure: G-proteins
Paper: G-proteins. Alexandra Anderson, et al. Worm. 2012 Oct 1;1(4):196-201. PMC3670218, F2
Text mining of the figure suggests these Caenorhabditis elegans genes: egl-30, unc-73, rho-1, let-60, lin-45, mek-2, mpk-1

Caption: Figure 2. Gαq-Rho GEF Trio-Rho Signaling and Ras converge on Raf to regulate morphology during the immune response to infection. Following pathogen infection RHO-1 is activated in the rectal epithelial cells by multiple upstream regulators including EGL-30 (Gαq) and UNC-73 (Trio). Together with Ras, Rho signaling converges on Raf to activate the MAPK pathway. Activation of these pathways, together with at least one other, in the rectal epithelial cells leads to the changes in morphology that occur as part of the immune response.
